Automatic matches of the figure's words to Homo sapiens gene names (unchecked): SRC, SMAD2, SMAD3, SMAD4

Caption: Imatinib seems to work in systemic sclerosis patients through the inhibition of the TGF-β and PDGF signaling pathway via c-Abl and directly by blocking PDGFR, which results in a decrease of gene transcription and consequently in a decrease in collagen production.Abbreviations: c-Abl, c-Abelson; ECM, extracellular matrix proteins; PDGF, platelet-derived growth factor; PDGFR, platelet-derived growth factor receptor; TGF-β, transforming growth factor-β; TGF-βR, transforming growth factor-β receptor.
Paper: Pharmacology and rationale for imatinib in the treatment of scleroderma. Pia Moinzadeh, et al. J Exp Pharmacol. 2013;5:15-22. PMC4863537, F1
Pathway figure: Pharmacology and rationale for imatinib in the treatment of scleroderma
